Progress in Central Nervous System Lymphomas
Progress in Central Nervous System Lymphomas. Chia-Ching Wang, et al. Br J Haematol. ;166(3):311-325. PMC4107064, Figure 1

Notably, activation of the TLR/MYD88 pathway may directly contribute to pro-survival signalling via NFκB as well as via enhanced secretion of IL10, which probably promotes pro-survival signals via the JAK/STAT pathway. GPCR, G protein-coupled receptor.

Text mining of the figure suggests these Homo sapiens genes: IL4, CXCL12, CXCL13, IL10, TLR4, BCR, MYD88, BTK, BCL2, JAK1, JAK2, IRAK1, IRAK4, STAT3, STAT6, PIM1, MYC
